B3GNT7 (Homo sapiens): relations recorded in Recon X
The pairs below are inferred automatically from reactions and complexes. Any citations are for those, not for the pair itself.

B3GNT7 catalyses a step that follows the step catalysed by B4GALT1 [PMID 1903938, 3094506, 3144273, 9405390, 9405606, 9435216 and 6 more]; B4GALT5 [PMID 1903938, 3094506, 3144273, 9405390, 9405606, 9435216 and 6 more]; SLC35D2 [PMID 9405606, 9417100, 10393322, 10747980, 11042166, 11283017 and 9 more]; ST3GAL1 [PMID 7901202, 8027041, 8288606, 8920913, 9405606, 10504389 and 6 more]; ST3GAL2 [PMID 7901202, 8027041, 8288606, 8920913, 9405606, 10504389 and 6 more].
B3GNT7 catalyses a step that precedes the step catalysed by B4GALT1 [PMID 1903938, 3094506, 3144273, 9405390, 9405606, 9435216 and 6 more]; B4GALT5 [PMID 1903938, 3094506, 3144273, 9405390, 9405606, 9435216 and 6 more]; CHST2 [PMID 9405606, 9722682, 10330415, 10491328, 10747980, 10913333 and 8 more]; CHST4 [PMID 9405606, 9722682, 10330415, 10491328, 10747980, 10913333 and 8 more]; CHST6 [PMID 9405606, 9722682, 10330415, 10491328, 10747980, 10913333 and 8 more]; ENTPD4 [PMID 9405606, 9556635, 10393803, 10747980, 10858452, 11042166 and 4 more].
B3GNT7 controls consumption of UDP-N-acetyl-alpha-D-glucosamine(2-) [PMID 9405606, 9417100, 10747980, 11042166, 11283017, 11821425 and 6 more].
B3GNT7 controls production of UDP(3-) [PMID 9405606, 9417100, 10747980, 11042166, 11283017, 11821425 and 6 more].